CSNK1D (Homo sapiens): relations recorded in Comparative Toxicogenomics Database
This database curates links between chemicals and genes. Its gene-to-gene pairs are inferred by rule, often only because both genes are linked to the same chemical, so the cited papers may not show a direct effect.

CSNK1D has its expression controlled by NOG [PMID 27188386].
CSNK1D is affected by 2,3,7,8-tetrachlorodibenzodioxine [PMID 11007951]; Arsenic [PMID 25304211, 32603190]; Arsenic Trioxide [PMID 20458559]; FR900359 [PMID 37730182]; Lactic Acid [PMID 30851411]; N(alpha)-methyl-L-tryptophan [PMID 31054353]; N-methyl-4-phenylpyridinium [PMID 12710931]; Vitamin E [PMID 19244175]; Zinc deficiency [PMID 18593933]; acrylamide [PMID 32763439]; aflatoxin B1 [PMID 30157460]; all-trans-retinoic acid [PMID 33167477]; anthra[1,9-cd]pyrazol-6(2H)-one [PMID 12534346]; antimycin A [PMID 33512557]; atrazine [PMID 22378314, 25929836]; benzo[a]pyrene [PMID 27901495]; benzo[a]pyrene diol epoxide I [PMID 19150397]; bisphenol A [PMID 29275510, 31601247, 33376534]; caffeine [PMID 35688186]; cobalt dichloride [PMID 19376846]; coumarin [PMID 35688186]; cycloheximide [PMID 11007951]; cyclosporin A [PMID 20106945, 25562108]; cytarabine [PMID 21198554]; dorsomorphin [PMID 27188386].
CSNK1D is affected by fulvestrant [PMID 31601247]; ivermectin [PMID 32959892]; methylmercury chloride [PMID 23179753, 26272509, 27188386]; nickel atom [PMID 24768652, 25583101]; nickel dichloride [PMID 17312168]; ozone [PMID 35430440]; paracetamol [PMID 17585979, 21420995, 22230336]; pyrazoles [PMID 12534346]; pyrimidines [PMID 12534346]; seliciclib [PMID 12534346]; sodium arsenite [PMID 22714537]; sunitinib [PMID 31533062]; temozolomide [PMID 31758290]; tert-butyl hydroperoxide [PMID 15336504]; trichostatin A [PMID 28542535]; urethane [PMID 28818685]; valproic acid [PMID 17292431, 25979313, 29154799]; vanadyl sulfate [PMID 16330358].